# ZNF423 (zinc finger protein 423)

Organism: Homo sapiens
Source: CollecTRI
Content: signed transcription factor to target gene interactions collected from curated and text-mined resources

Activated targets (1):
- PPARG (peroxisome proliferator activated receptor gamma): GEREDB; PMID 20200519

Targets with no sign in the literature, counted as activated by default (4):
- OAZ3 (ornithine decarboxylase antizyme 3): ExTRI; PMID 10792465
- ZNF521 (zinc finger protein 521): ExTRI; PMID 24891617
- BRCA1 (BRCA1 DNA repair associated): TRRUST; PMID 23764426
- HES5 (hes family bHLH transcription factor 5): ExTRI; PMID 20547764
